MNXR171718: reaction in the MetaNetX namespace

Reaction: UDP (MNXM1102128) + diosgenin 3-O-beta-D-glucoside (MNXM1368618) + H(+) (MNXM1) = UDP-alpha-D-glucose (MNXM1364019) + diosgenin (MNXM741120)
Mass and charge balanced.
Compounds:
- UDP (MNXM1102128; chebi:58223), C9H11N2O12P2, charge -3, SMILES O=C1C=CN([C@@H]2O[C@H](COP(=O)([O-])OP(=O)([O-])[O-])[C@@H](O)[C@H]2O)C(=O)N1
- diosgenin 3-O-beta-D-glucoside (MNXM1368618; chebi:74020), C33H52O8, charge 0, SMILES C[C@@H]1CC[C@@]2(OC1)O[C@H]1C[C@H]3[C@@H]4CC=C5C[C@@H](O[C@@H]6O[C@H](CO)[C@@H](O)[C@H](O)[C@H]6O)CC[C@]5(C)[C@H]4CC[C@]3(C)[C@H]1[C@@H]2C
- H(+) (MNXM1; mnx:PROTON), H, charge 1, SMILES [H+]
- UDP-alpha-D-glucose (MNXM1364019; chebi:58885), C15H22N2O17P2, charge -2, SMILES O=C1C=CN([C@@H]2O[C@H](COP(=O)([O-])OP(=O)([O-])O[C@H]3O[C@H](CO)[C@@H](O)[C@H](O)[C@H]3O)[C@@H](O)[C@H]2O)C(=O)N1
- diosgenin (MNXM741120; chebi:4629), C27H42O3, charge 0, SMILES C[C@@H]1CC[C@@]2(OC1)O[C@H]1C[C@H]3[C@@H]4CC=C5C[C@@H](O)CC[C@]5(C)[C@H]4CC[C@]3(C)[C@H]1[C@@H]2C

The same reaction in each source database:
- Rhea 61888: diosgenin + UDP-alpha-D-glucose = diosgenin 3-O-beta-D-glucoside + UDP + H(+)
